Transcription factor: Neurog2 (neurogenin 2)
Species: Mus musculus
Database: TRRUST v2
Content: regulatory links found by sentence-based text mining and checked by hand

Activated targets (3):
- Epha5 (Eph receptor A5): PMID 15328020
- Rnd2 (Rho family GTPase 2): PMID 21435554
- Sema3c (sema domain, immunoglobulin domain (Ig), short basic domain, secreted, (semaphorin) 3C): PMID 15328020

Targets, direction not stated (3):
- Dll3 (delta like canonical Notch ligand 3): PMID 19389376
- Eomes (eomesodermin): PMID 22735158
- Neurod1 (neurogenic differentiation 1): PMID 21931278
